TGFBR2 MSI Frameshift Mutants in Cancer

Organism: Homo sapiens
Source: Reactome R-HSA-3642279

The short adenine repeat in the coding sequence of TGF-beta receptor II (TGFBR2) gene is frequently targeted by loss-of-function frameshift mutations in colon cancers with microsatellite instability (MSI). The 1- or 2-bp deletions in the adenine stretch of TGFBR2 cDNA introduce a premature stop codon that leads to degradation of the majority of mutant transcripts through nonsense-mediated decay or to production of a truncated TGFBR2 that cannot be presented on the cell surface. Cells that harbor TGFBR2 MSI frameshift mutations are resistant to TGF-beta (TGFB1)-mediated growth inhibition.
PMID: 7665626, 7761852

Part of: Loss of Function of TGFBR2 in Cancer

Steps:

Reaction 1: Dimeric TGFB1 does not bind TGFBR2 MSI frameshift mutants
Failed reaction: it does not take place, and no products form. Normal inputs: 2 TGFBR2 BAT-RII Mutants [cytosol] + Dimeric TGFB1 [extracellular region]
Inactivating mutations in TGF-beta receptor II (TGFBR2) are found in the majority of colorectal cancers with microsatellite instability (MSI). MSI is frequently observed in hereditary nonpolyposis colorectal cancers (HNPCC) caused by defects in mismatch repair genes, which leads to elevated gene mutation rates, especially within simple repeated sequences (Aaltonen et al. 1994, Fishel et al. 1993, Leach et al. 1993, Nicolaides et al. 1994, Bronner et al. 1994, Miyaki et al. 1997, Wu et al. 2001). As TGFBR2 cDNA contains a repeat sequence of 10 adenines at coding nucleotides 374-383 (nucleotides 756-765 of the reference TGFBR2 mRNA NM_003242.5), it is susceptible to the MSI-associated mutator mechanism. The majority of TGFBR2 mutations observed in MSI colorectal cancer tumors are deletions of 1 or 2 adenines within the 10 adenine repeat sequence, resulting in a frameshift that is prediced to produce truncated proteins of 161 (TGFBR2 K128Sfs*35) and 129 amino acids (TGFBR2 K128Afs*3), respectively. As these frameshift mutations produce a nonsense codon in the 5' half of the mRNA, the majority of mutant transcripts are degraded, likely through nonsense-mediated decay (Hagan et al. 1995), resulting in very low levels of mutant TGFBR2 mRNAs (Markowitz et al. 1995, Wang et al. 1995). Even if the mutant mRNA gets translated, the mutant proteins cannot be expressed at the cell surface, as the truncation is located upstream of the transmembrane domain of TGFBR2.
Cancer cells with MSI frameshift mutations in the TGFBR2 gene do not express any TGFBR2 on their cell surface and are resistant to TGF-beta 1 (TGFB1)-mediated growth inhibition (Markowitz et al. 1995, Wang et al. 1995). The responsiveness to TGFB1 can be restored by exogenous expression of the wild-type TGFBR2 (Wang et al. 1995), as long as the downstream effectors of TGF-beta receptor complex signaling are intact.
Where:
  TGFBR2 BAT-RII Mutants = any of TGFBR2 K128Afs*3, TGFBR2 K128Sfs*35
  TGFBR2 K128Afs*3: with Replacement of residues 128 to 129 by AW
  TGFBR2 K128Sfs*35: with Replacement of residues 128 to 161 by SLVRLSSCVPVALMSAMTTSSSQKNITPAILTCC
  Dimeric TGFB1 = complex of 2 TGFB1
PMID: 8484121, 8252616, 9354786, 8145827, 7665626, 8261515, 7761852, 11586295, 7823948, 8072530

Members (2): TGFB1, TGFBR2